Role of HO-1 in I/R injury and cardioprotection
The Molecular Mechanisms of Iron Metabolism and Its Role in Cardiac Dysfunction and Cardioprotection. Tanya Ravingerová, et al. Int J Mol Sci. 2020 Nov;21(21):7889. PMC7660609, F2

Role of HO-1 in I/R injury and cardioprotection. Cardiac I/R induces oxidative stress that consequently activates intracellular adaptive mechanisms in cardiomyocytes such as PI3K/Akt, PKC, JNK, or ERK1/2 signaling pathways. They further activate Nrf2 as the major positive regulator of HO-1 in the cell. Nrf2/HO-1 pathway can be activated also by application of several cardioprotective substances including polyphenols, L-carnitine, atorvastatin, crocetin, or hydrogen-rich water. HO-1 products (Fe2+, biliverdin, CO) then can scavenge free radicals, thus attenuating oxidative stress, which, in result, leads to cardioprotection. Finally, CO can be increased by direct application of CO donors, which, in turn, also leads to cardioprotection. Abbreviations: I/R, ischemia/reperfusion; PI3K, phosphatidylinositol-3-kinase; JNK, c-Jun NH2-terminal protein kinase; ERK1/2, extracellular signal regulated kinase 1/2; Nrf2, nuclear factor erytroid 2-related factor 2; HO-1, heme oxygenase-1; miR, microRNA; CO, carbon monoxide; CORM, CO-releasing molecules; RO2., peroxyl radical.

Possible Homo sapiens genes, matched automatically to the figure's text: MIR335, C3, TCO
Possible Mus musculus genes, matched automatically to the figure's text: pc, pk, Mir335, C3
